Ligand: Pkd1
Organism: Mus musculus
Protein name: Polycystin-1

Receptors in cell-cell communication lists:
1. Atp5b: listed by NicheNet v1; predicted
2. Cftr (Cystic fibrosis transmembrane conductance regulator): listed by NicheNet v1; predicted
3. Cnga2 (Cyclic nucleotide-gated channel alpha-2): listed by NicheNet v1; predicted
4. Cnga4 (Cyclic nucleotide-gated channel alpha-4): listed by NicheNet v1; predicted
5. Cngb1 (Cyclic nucleotide-gated channel beta-1): listed by NicheNet v1; predicted
6. Ddr1 (Epithelial discoidin domain-containing receptor 1): listed by NicheNet v1; predicted
7. Pkd2 (Polycystin-2): listed by NicheNet v1; predicted
8. Pkd2l1 (Polycystin-2-like protein 1): listed by NicheNet v1; predicted
9. Rho (Rhodopsin): listed by NicheNet v1; predicted